MetaCyc pathway class: Sugar Derivative Degradation

ModelSEED biochemistry holds 271 reactions in this class.

Broader classes: Secondary Metabolite Degradation; Degradation/Utilization/Assimilation

Narrower classes: Anhydromuropeptide Recycling; Cyclitol Degradation; D-arabinose Degradation; D-Galactarate Degradation; D-Galacturonate Degradation; D-Glucarate Degradation; D-Glucuronate Degradation; Erythritol Degradation; L-arabinose Degradation; N-acetylglucosamine degradation; Phytate Degradation; Sugar Acid Degradation; Sugar Alcohol Degradation; Sulfoquinovose Degradation

Pathways whose reactions all fall in this class (78):
- β-D-glucuronide and D-glucuronate degradation (4 reactions)
- 4-deoxy-L-threo-hex-4-enopyranuronate degradation (6 reactions)
- A series fagopyritols biosynthesis (4 reactions)
- acetaldehyde biosynthesis I (1 reactions)
- acetate and ATP formation from acetyl-CoA I (2 reactions)
- anhydromuropeptides recycling I (15 reactions)
- anhydromuropeptides recycling II (9 reactions)
- B series fagopyritols biosynthesis (4 reactions)
- D-altritol and galactitol degradation (4 reactions)
- D-arabinose degradation I (5 reactions)
- D-arabinose degradation II (3 reactions)
- D-arabinose degradation III (6 reactions)
- D-arabitol degradation (2 reactions)
- D-fructuronate degradation (4 reactions)
- D-galactarate degradation I (6 reactions)
- D-galactarate degradation II (3 reactions)
- D-galactonate degradation (4 reactions)
- D-galacturonate degradation I (5 reactions)
- D-galacturonate degradation II (6 reactions)
- D-galacturonate degradation III (4 reactions)
- D-glucarate degradation I (7 reactions)
- D-glucarate degradation II (4 reactions)
- D-gluconate degradation (1 reactions)
- D-glucuronate degradation I (7 reactions)
- D-glucuronate degradation II (7 reactions)
- D-mannose degradation (1 reactions)
- D-myo-inositol (1,4,5)-trisphosphate degradation (3 reactions)
- D-sorbitol degradation I (3 reactions)
- D-sorbitol degradation II (2 reactions)
- D-threitol degradation (4 reactions)
- D-xylose degradation I (5 reactions)
- D-xylose degradation II (2 reactions)
- D-xylose degradation III (6 reactions)
- D-xylose degradation IV (7 reactions)
- erythritol degradation I (5 reactions)
- erythritol degradation II (3 reactions)
- ethanol degradation I (2 reactions)
- fructoselysine and psicoselysine degradation (3 reactions)
- galactitol degradation (6 reactions)
- glucose degradation (oxidative) (11 reactions)
- glycolysis II (from fructose 6-phosphate) (12 reactions)
- hexitol fermentation to lactate, formate, ethanol and acetate (21 reactions)
- ketogluconate metabolism (13 reactions)
- L-arabinose degradation I (5 reactions)
- L-arabinose degradation II (5 reactions)
- L-arabinose degradation III (16 reactions)
- L-arabinose degradation IV (16 reactions)
- L-galactonate degradation (1 reactions)
- L-gulonate degradation (1 reactions)
- L-idonate degradation (8 reactions)
- L-lyxonate degradation (4 reactions)
- L-lyxose degradation (4 reactions)
- L-threitol degradation (4 reactions)
- mannitol biosynthesis (1 reactions)
- mannitol cycle (4 reactions)
- mannitol degradation I (1 reactions)
- mannitol degradation II (5 reactions)
- myo-, chiro- and scyllo-inositol degradation (12 reactions)
- myo-inositol degradation I (9 reactions)
- myo-inositol degradation II (6 reactions)
- N-acetylglucosamine degradation I (3 reactions)
- N-acetylglucosamine degradation II (4 reactions)
- phytate degradation I (14 reactions)
- phytate degradation II (8 reactions)
- pyruvate fermentation to acetate IV (3 reactions)
- pyruvate fermentation to ethanol I (3 reactions)
- pyruvate fermentation to lactate (1 reactions)
- ribitol degradation (2 reactions)
- sulfoquinovose degradation I (4 reactions)
- sulfoquinovose degradation II (5 reactions)
- superpathway of β-D-glucuronosides degradation (8 reactions)
- superpathway of D-glucarate and D-galactarate degradation (8 reactions)
- superpathway of hexitol degradation (bacteria) (21 reactions)
- superpathway of hexuronide and hexuronate degradation (11 reactions)
- superpathway of microbial D-galacturonate and D-glucuronate degradation (38 reactions)
- superpathway of pentose and pentitol degradation (59 reactions)
- UDP-α-D-glucuronate biosynthesis (from myo-inositol) (7 reactions)
- xylitol degradation (2 reactions)